Reaction: Methyl red (MNXM1108015) + H(+) (MNXM1) + 2 NADPH (MNXM738702) = anthranilate (MNXM188) + N,N-dimethyl-1,4-phenylenediamine (MNXM3664) + 2 NADP(+) (MNXM5)
Mass and charge balanced.
Compounds:
- Methyl red (MNXM1108015; sabiorkM:23427), C15H15N3O2, charge 0, SMILES CN(C)C1=CC=C(N=NC2=CC=CC=C2C(=O)O)C=C1
- H(+) (MNXM1; mnx:PROTON), H, charge 1, SMILES [H+]
- NADPH (MNXM738702; chebi:57783), C21H26N7O17P3, charge -4, SMILES NC(=O)C1=CN([C@@H]2O[C@H](COP(=O)([O-])OP(=O)([O-])OC[C@H]3O[C@@H](N4C=NC5=C4N=CN=C5N)[C@H](OP(=O)([O-])[O-])[C@@H]3O)[C@@H](O)[C@H]2O)C=CC1
- anthranilate (MNXM188; chebi:16567), C7H6NO2, charge -1, SMILES NC1=C(C(=O)[O-])C=CC=C1
- N,N-dimethyl-1,4-phenylenediamine (MNXM3664; chebi:15783), C8H12N2, charge 0, SMILES CN(C)C1=CC=C(N)C=C1
- NADP(+) (MNXM5; chebi:58349), C21H25N7O17P3, charge -3, SMILES NC(=O)C1=CC=C[N+]([C@@H]2O[C@H](COP(=O)([O-])OP(=O)([O-])OC[C@H]3O[C@@H](N4C=NC5=C4N=CN=C5N)[C@H](OP(=O)([O-])[O-])[C@@H]3O)[C@@H](O)[C@H]2O)=C1

The same reaction in each source database:
- SABIO-RK: 2 H+ + 2 NADPH + Methyl red = 2 NADP+ + Anthranilate + N,N-Dimethyl-1,4-phenylenediamine

Names: azobenzene reductase
EC numbers: 1.7.1.6 (azobenzene reductase)
Source identifiers: SABIO-RK 12186
MetaNetX MNXR131140
